pirinixic acid (part 3 of 8)
Homo sapiens, Comparative Toxicogenomics Database, MeSH C006253

- [pirinixic acid binds to and results in increased activity of PPARA protein] which results in increased expression of DIRAS2 mRNA (PMID 19710929)
- [pirinixic acid binds to and results in increased activity of PPARA protein] which results in increased expression of DKK2 mRNA (PMID 19710929)
- [pirinixic acid binds to and results in increased activity of PPARA protein] which results in decreased expression of DKK3 mRNA (PMID 19710929)
- [pirinixic acid binds to and results in increased activity of PPARA protein] which results in increased expression of DLC1 mRNA (PMID 19710929)
- [pirinixic acid binds to and results in increased activity of PPARA protein] which results in increased expression of DLG5 mRNA (PMID 19710929)
- [pirinixic acid binds to and results in increased activity of PPARA protein] which results in decreased expression of DLST mRNA (PMID 19710929)
- [pirinixic acid binds to and results in increased activity of PPARA protein] which results in increased expression of DMKN mRNA (PMID 19710929)
- [pirinixic acid binds to and results in increased activity of PPARA protein] which results in increased expression of DNAI4 mRNA (PMID 19710929)
- [pirinixic acid binds to and results in increased activity of PPARA protein] which results in increased expression of DNAJA2 mRNA (PMID 19710929)
- [pirinixic acid binds to and results in increased activity of PPARA protein] which results in increased expression of DNAJC17 mRNA (PMID 19710929)
- [pirinixic acid binds to and results in increased activity of PPARA protein] which results in decreased expression of DNAJC22 mRNA (PMID 19710929)
- [pirinixic acid binds to and results in increased activity of PPARA protein] which results in decreased expression of DNAJC7 mRNA (PMID 19710929)
- [pirinixic acid binds to and results in increased activity of PPARA protein] which results in decreased expression of DNAJC8 mRNA (PMID 19710929)
- [pirinixic acid binds to and results in increased activity of PPARA protein] which results in increased expression of DNM1 mRNA (PMID 19710929)
- [pirinixic acid binds to and results in increased activity of PPARA protein] which results in increased expression of DNPEP mRNA (PMID 19710929)
- [pirinixic acid binds to and results in increased activity of PPARA protein] which results in increased expression of DOCK10 mRNA (PMID 19710929)
- [pirinixic acid binds to and results in increased activity of PPARA protein] which results in increased expression of DOCK4 mRNA (PMID 19710929)
- [pirinixic acid binds to and results in increased activity of PPARA protein] which results in decreased expression of DOCK5 mRNA (PMID 19710929)
- [pirinixic acid binds to and results in increased activity of PPARA protein] which results in decreased expression of DOK7 mRNA (PMID 19710929)
- [pirinixic acid binds to and results in increased activity of PPARA protein] which results in decreased expression of DOLPP1 mRNA (PMID 19710929)
- [pirinixic acid binds to and results in increased activity of PPARA protein] which results in increased expression of DPH7 mRNA (PMID 19710929)
- [pirinixic acid binds to and results in increased activity of PPARA protein] which results in increased expression of DQX1 mRNA (PMID 19710929)
- [pirinixic acid binds to and results in increased activity of PPARA protein] which results in increased expression of DTWD1 mRNA (PMID 19710929)
- [pirinixic acid binds to and results in increased activity of PPARA protein] which results in decreased expression of DUOX1 mRNA (PMID 19710929)
- [pirinixic acid binds to and results in increased activity of PPARA protein] which results in decreased expression of DUSP10 mRNA (PMID 19710929)
- [pirinixic acid binds to and results in increased activity of PPARA protein] which results in decreased expression of DUSP13B mRNA (PMID 19710929)
- [pirinixic acid binds to and results in increased activity of PPARA protein] which results in decreased expression of DUSP22 mRNA (PMID 19710929)
- [pirinixic acid binds to and results in increased activity of PPARA protein] which results in decreased expression of DUSP5 mRNA (PMID 19710929)
- [pirinixic acid binds to and results in increased activity of PPARA protein] which results in decreased expression of DUSP6 mRNA (PMID 19710929)
- [pirinixic acid binds to and results in increased activity of PPARA protein] which results in decreased expression of DUSP8 mRNA (PMID 19710929)
- [pirinixic acid binds to and results in increased activity of PPARA protein] which results in decreased expression of DVL2 mRNA (PMID 19710929)
- [pirinixic acid binds to and results in increased activity of PPARA protein] which results in increased expression of DVL3 mRNA (PMID 19710929)
- [pirinixic acid binds to and results in increased activity of PPARA protein] which results in decreased expression of DYDC1 mRNA (PMID 19710929)
- [pirinixic acid binds to and results in increased activity of PPARA protein] which results in decreased expression of DYDC2 mRNA (PMID 19710929)
- [pirinixic acid binds to and results in increased activity of PPARA protein] which results in decreased expression of DYNLRB2 mRNA (PMID 19710929)
- [pirinixic acid binds to and results in increased activity of PPARA protein] which results in decreased expression of DYNLT5 mRNA (PMID 19710929)
- [pirinixic acid binds to and results in increased activity of PPARA protein] which results in increased expression of EBF1 mRNA (PMID 19710929)
- [pirinixic acid binds to and results in increased activity of PPARA protein] which results in increased expression of ECHDC3 mRNA (PMID 19710929)
- [pirinixic acid binds to and results in increased activity of PPARA protein] which results in decreased expression of ECM1 mRNA (PMID 19710929)
- [pirinixic acid binds to and results in increased activity of PPARA protein] which results in increased expression of EFNA1 mRNA (PMID 19710929)
- [pirinixic acid binds to and results in increased activity of PPARA protein] which results in increased expression of EIF2AK4 mRNA (PMID 19710929)
- [pirinixic acid binds to and results in increased activity of PPARA protein] which results in increased expression of EIF4EBP2 mRNA (PMID 19710929)
- pirinixic acid analog inhibits the reaction [[Cytochalasin B co-treated with N-Formylmethionine Leucyl-Phenylalanine] results in increased secretion of ELANE protein] (PMID 19686721)
- [pirinixic acid binds to and results in increased activity of PPARA protein] which results in decreased expression of ELL3 mRNA (PMID 19710929)
- [pirinixic acid binds to and results in increased activity of PPARA protein] which results in decreased expression of ELOVL2 mRNA (PMID 19710929)
- [pirinixic acid binds to and results in increased activity of PPARA protein] which results in decreased expression of ELOVL3 mRNA (PMID 19710929)
- [pirinixic acid binds to and results in increased activity of PPARA protein] which results in increased expression of ELOVL6 mRNA (PMID 19710929)
- [pirinixic acid binds to and results in increased activity of PPARA protein] which results in decreased expression of EMD mRNA (PMID 19710929)
- [pirinixic acid binds to and results in increased activity of PPARA protein] which results in decreased expression of EMP3 mRNA (PMID 19710929)
- [pirinixic acid binds to and results in increased activity of PPARA protein] which results in decreased expression of ENC1 mRNA (PMID 19710929)
- [pirinixic acid binds to and results in increased activity of PPARA protein] which results in decreased expression of ENDOG mRNA (PMID 19710929)
- [pirinixic acid binds to and results in increased activity of PPARA protein] which results in decreased expression of ENPP6 mRNA (PMID 19710929)
- pirinixic acid promotes the reaction [PPARA protein binds to EP300 protein] (PMID 20123618)
- [pirinixic acid binds to and results in increased activity of PPARA protein] which results in increased expression of EPB41 mRNA (PMID 19710929)
- [pirinixic acid binds to and results in increased activity of PPARA protein] which results in decreased expression of EPB41L5 mRNA (PMID 19710929)
- [pirinixic acid binds to and results in increased activity of PPARA protein] which results in increased expression of EPDR1 mRNA (PMID 19710929)
- [pirinixic acid binds to and results in increased activity of PPARA protein] which results in increased expression of EPHB4 mRNA (PMID 19710929)
- [pirinixic acid binds to and results in increased activity of PPARA protein] which results in decreased expression of EPHX2 mRNA (PMID 19710929)
- [pirinixic acid binds to and results in increased activity of PPARA protein] which results in decreased expression of ERAL1 mRNA (PMID 19710929)
- [pirinixic acid binds to and results in increased activity of PPARA protein] which results in decreased expression of ERCC1 mRNA (PMID 19710929)
- [pirinixic acid binds to and results in increased activity of PPARA protein] which results in increased expression of ERO1B mRNA (PMID 19710929)
- [pirinixic acid binds to and results in increased activity of PPARA protein] which results in increased expression of ESPL1 mRNA (PMID 19710929)
- [pirinixic acid binds to and results in increased activity of PPARA protein] which results in decreased expression of ESRRG mRNA (PMID 19710929)
- [pirinixic acid binds to and results in increased activity of PPARA protein] which results in increased expression of ETFA mRNA (PMID 19710929)
- [pirinixic acid binds to and results in increased activity of PPARA protein] which results in decreased expression of ETHE1 mRNA (PMID 19710929)
- [pirinixic acid binds to and results in increased activity of PPARA protein] which results in increased expression of ETNPPL mRNA (PMID 19710929)
- [pirinixic acid binds to and results in increased activity of PPARA protein] which results in decreased expression of EVA1B mRNA (PMID 19710929)
- [pirinixic acid binds to and results in increased activity of PPARA protein] which results in decreased expression of EVL mRNA (PMID 19710929)
- [pirinixic acid binds to and results in increased activity of PPARA protein] which results in decreased expression of EXOC3L1 mRNA (PMID 19710929)
- [pirinixic acid binds to and results in increased activity of PPARA protein] which results in decreased expression of F10 mRNA (PMID 19710929)
- [pirinixic acid binds to and results in increased activity of PPARA protein] which results in decreased expression of F2RL1 mRNA (PMID 19710929)
- MK-886 inhibits the reaction [pirinixic acid inhibits the reaction [Lipopolysaccharides results in increased activity of F3 protein]] (PMID 17141290)
- pirinixic acid inhibits the reaction [Lipopolysaccharides results in increased activity of F3 protein] (PMID 17141290)
- pirinixic acid inhibits the reaction [Lipopolysaccharides results in increased expression of F3 mRNA] (PMID 17141290)
- pirinixic acid inhibits the reaction [Lipopolysaccharides results in increased expression of F3 protein] (PMID 17141290)
- PPARA protein affects the reaction [pirinixic acid inhibits the reaction [Lipopolysaccharides results in increased activity of F3 protein]] (PMID 17141290)
- [pirinixic acid binds to and results in increased activity of PPARA protein] which results in increased expression of FABP1 mRNA (PMID 19710929)
- [pirinixic acid binds to and results in increased activity of PPARA protein] which results in increased expression of FADS1 mRNA (PMID 19710929)
- [pirinixic acid binds to and results in increased activity of PPARA protein] which results in decreased expression of FADS3 mRNA (PMID 19710929)
- [pirinixic acid binds to and results in increased activity of PPARA protein] which results in increased expression of FAH mRNA (PMID 19710929)
- [pirinixic acid binds to and results in increased activity of PPARA protein] which results in decreased expression of FAHD2A mRNA (PMID 19710929)
- [pirinixic acid binds to and results in increased activity of PPARA protein] which results in decreased expression of FAIM mRNA (PMID 19710929)
- [pirinixic acid binds to and results in increased activity of PPARA protein] which results in decreased expression of FAM110B mRNA (PMID 19710929)
- [pirinixic acid binds to and results in increased activity of PPARA protein] which results in decreased expression of FAM149A mRNA (PMID 19710929)
- [pirinixic acid binds to and results in increased activity of PPARA protein] which results in increased expression of FAM151A mRNA (PMID 19710929)
- [pirinixic acid binds to and results in increased activity of PPARA protein] which results in decreased expression of FAM167A mRNA (PMID 19710929)
- [pirinixic acid binds to and results in increased activity of PPARA protein] which results in decreased expression of FAM89B mRNA (PMID 19710929)
- [pirinixic acid binds to and results in increased activity of PPARA protein] which results in increased expression of FAM98B mRNA (PMID 19710929)
- [pirinixic acid binds to and results in increased activity of PPARA protein] which results in decreased expression of FANCC mRNA (PMID 19710929)
- [pirinixic acid binds to and results in increased activity of PPARA protein] which results in decreased expression of FANCL mRNA (PMID 19710929)
- [pirinixic acid binds to and results in increased activity of PPARA protein] which results in decreased expression of FASTKD5 mRNA (PMID 19710929)
- [pirinixic acid binds to and results in increased activity of PPARA protein] which results in decreased expression of FBXL13 mRNA (PMID 19710929)
- [pirinixic acid binds to and results in increased activity of PPARA protein] which results in increased expression of FBXL21P mRNA (PMID 19710929)
- [pirinixic acid binds to and results in increased activity of PPARA protein] which results in increased expression of FBXL4 mRNA (PMID 19710929)
- [pirinixic acid binds to and results in increased activity of PPARA protein] which results in decreased expression of FBXO43 mRNA (PMID 19710929)
- [pirinixic acid binds to and results in increased activity of PPARA protein] which results in increased expression of FBXO8 mRNA (PMID 19710929)
- [pirinixic acid binds to and results in increased activity of PPARA protein] which results in decreased expression of FBXW9 mRNA (PMID 19710929)
- [pirinixic acid binds to and results in increased activity of PPARA protein] which results in decreased expression of FCHSD2 mRNA (PMID 19710929)
- [pirinixic acid binds to and results in increased activity of PPARA protein] which results in decreased expression of FER mRNA (PMID 19710929)
- [pirinixic acid binds to and results in increased activity of PPARA protein] which results in decreased expression of FERMT2 mRNA (PMID 19710929)
- [pirinixic acid binds to and results in increased activity of PPARA protein] which results in decreased expression of FGF13 mRNA (PMID 19710929)
- [pirinixic acid binds to and results in increased activity of PPARA protein] which results in increased expression of FGFR2 mRNA (PMID 19710929)
- [pirinixic acid binds to and results in increased activity of PPARA protein] which results in decreased expression of FGFR3 mRNA (PMID 19710929)
- [pirinixic acid binds to and results in increased activity of PPARA protein] which results in decreased expression of FGFR4 mRNA (PMID 19710929)
- [pirinixic acid binds to and results in increased activity of PPARA protein] which results in decreased expression of FHIP1B mRNA (PMID 19710929)
- [pirinixic acid binds to and results in increased activity of PPARA protein] which results in increased expression of FHIP2A mRNA (PMID 19710929)
- [pirinixic acid binds to and results in increased activity of PPARA protein] which results in increased expression of FHL1 mRNA (PMID 19710929)
- [pirinixic acid binds to and results in increased activity of PPARA protein] which results in increased expression of FHL2 mRNA (PMID 19710929)
- [pirinixic acid binds to and results in increased activity of PPARA protein] which results in increased expression of FICD mRNA (PMID 19710929)
- [pirinixic acid binds to and results in increased activity of PPARA protein] which results in decreased expression of FKBP7 mRNA (PMID 19710929)
- [pirinixic acid binds to and results in increased activity of PPARA protein] which results in increased expression of FKBPL mRNA (PMID 19710929)
- [pirinixic acid binds to and results in increased activity of PPARA protein] which results in increased expression of FLCN mRNA (PMID 19710929)
- [pirinixic acid binds to and results in increased activity of PPARA protein] which results in decreased expression of FLRT3 mRNA (PMID 19710929)
- [pirinixic acid binds to and results in increased activity of PPARA protein] which results in decreased expression of FLYWCH2 mRNA (PMID 19710929)
- [pirinixic acid binds to and results in increased activity of PPARA protein] which results in decreased expression of FMO5 mRNA (PMID 19710929)
- [pirinixic acid binds to and results in increased activity of PPARA protein] which results in decreased expression of FNBP1L mRNA (PMID 19710929)
- [FOS protein co-treated with JUN protein] inhibits the reaction [pirinixic acid inhibits the reaction [Tetradecanoylphorbol Acetate results in increased expression of SPP1 protein]] (PMID 17360982)
- pirinixic acid inhibits the reaction [Tetradecanoylphorbol Acetate promotes the reaction [[FOS protein binds to JUN protein modified form] which binds to SPP1 promoter]] (PMID 17360982)
- pirinixic acid inhibits the reaction [Tetradecanoylphorbol Acetate results in increased expression of FOS mRNA] (PMID 17360982)
- pirinixic acid inhibits the reaction [Tetradecanoylphorbol Acetate results in increased expression of FOS protein] (PMID 17360982)
- [pirinixic acid binds to and results in increased activity of PPARA protein] which results in decreased expression of FOXI1 mRNA (PMID 19710929)
- [pirinixic acid binds to and results in increased activity of PPARA protein] which results in decreased expression of FOXP1 mRNA (PMID 19710929)
- [pirinixic acid binds to and results in increased activity of PPARA protein] which results in increased expression of FRMD3 mRNA (PMID 19710929)
- [pirinixic acid binds to and results in increased activity of PPARA protein] which results in decreased expression of FST mRNA (PMID 19710929)
- [pirinixic acid binds to and results in increased activity of PPARA protein] which results in increased expression of FSTL1 mRNA (PMID 19710929)
- [pirinixic acid binds to and results in increased activity of PPARA protein] which results in increased expression of FTH1 mRNA (PMID 19710929)
- [pirinixic acid binds to and results in increased activity of PPARA protein] which results in increased expression of FUT1 mRNA (PMID 19710929)
- [pirinixic acid binds to and results in increased activity of PPARA protein] which results in decreased expression of FUZ mRNA (PMID 19710929)
- [pirinixic acid binds to and results in increased activity of PPARA protein] which results in increased expression of FXN mRNA (PMID 19710929)
- [pirinixic acid binds to and results in increased activity of PPARA protein] which results in decreased expression of FXYD6 mRNA (PMID 19710929)
- [pirinixic acid binds to and results in increased activity of PPARA protein] which results in increased expression of FZD7 mRNA (PMID 19710929)
- [pirinixic acid binds to and results in increased activity of PPARA protein] which results in increased expression of GABARAPL1 mRNA (PMID 19710929)
- [pirinixic acid binds to and results in increased activity of PPARA protein] which results in increased expression of GABRE mRNA (PMID 19710929)
- [pirinixic acid binds to and results in increased activity of PPARA protein] which results in increased expression of GADD45A mRNA (PMID 19710929)
- [pirinixic acid binds to and results in increased activity of PPARA protein] which results in increased expression of GAL mRNA (PMID 19710929)
- [pirinixic acid binds to and results in increased activity of PPARA protein] which results in decreased expression of GALK1 mRNA (PMID 19710929)
- [pirinixic acid binds to and results in increased activity of PPARA protein] which results in decreased expression of GALNT11 mRNA (PMID 19710929)
- [pirinixic acid binds to and results in increased activity of PPARA protein] which results in increased expression of GALT mRNA (PMID 19710929)
- [pirinixic acid binds to and results in increased activity of PPARA protein] which results in decreased expression of GAMT mRNA (PMID 19710929)
- [pirinixic acid binds to and results in increased activity of PPARA protein] which results in decreased expression of GARNL3 mRNA (PMID 19710929)
- [pirinixic acid binds to and results in increased activity of PPARA protein] which results in decreased expression of GCA mRNA (PMID 19710929)
- [pirinixic acid binds to and results in increased activity of PPARA protein] which results in decreased expression of GCDH mRNA (PMID 19710929)
- [pirinixic acid binds to and results in increased activity of PPARA protein] which results in increased expression of GCKR mRNA (PMID 19710929)
- [pirinixic acid binds to and results in increased activity of PPARA protein] which results in decreased expression of GCNT3 mRNA (PMID 19710929)
- [pirinixic acid binds to and results in increased activity of PPARA protein] which results in increased expression of GCOM1 mRNA (PMID 19710929)
- [pirinixic acid binds to and results in increased activity of PPARA protein] which results in increased expression of GDPD1 mRNA (PMID 19710929)
- [pirinixic acid binds to and results in increased activity of PPARA protein] which results in increased expression of GEMIN5 mRNA (PMID 19710929)
- [pirinixic acid binds to and results in increased activity of PPARA protein] which results in decreased expression of GET3 mRNA (PMID 19710929)
- [pirinixic acid binds to and results in increased activity of PPARA protein] which results in increased expression of GFRA1 mRNA (PMID 19710929)
- [pirinixic acid binds to and results in increased activity of PPARA protein] which results in decreased expression of GGT5 mRNA (PMID 19710929)
- [pirinixic acid binds to and results in increased activity of PPARA protein] which results in decreased expression of GHR mRNA (PMID 19710929)
- [pirinixic acid binds to and results in increased activity of PPARA protein] which results in decreased expression of GINS2 mRNA (PMID 19710929)
- [pirinixic acid binds to and results in increased activity of PPARA protein] which results in decreased expression of GIPC1 mRNA (PMID 19710929)
- [pirinixic acid binds to and results in increased activity of PPARA protein] which results in decreased expression of GJA4 mRNA (PMID 19710929)
- [pirinixic acid binds to and results in increased activity of PPARA protein] which results in increased expression of GJB2 mRNA (PMID 19710929)
- [pirinixic acid binds to and results in increased activity of PPARA protein] which results in decreased expression of GJB3 mRNA (PMID 19710929)
- [pirinixic acid binds to and results in increased activity of PPARA protein] which results in increased expression of GJB6 mRNA (PMID 19710929)
- [pirinixic acid binds to and results in increased activity of PPARA protein] which results in decreased expression of GLCCI1 mRNA (PMID 19710929)
- [pirinixic acid binds to and results in increased activity of PPARA protein] which results in decreased expression of GLIPR1 mRNA (PMID 19710929)
- [pirinixic acid binds to and results in increased activity of PPARA protein] which results in decreased expression of GLIS1 mRNA (PMID 19710929)
- [pirinixic acid binds to and results in increased activity of PPARA protein] which results in decreased expression of GLS2 mRNA (PMID 19710929)
- [pirinixic acid binds to and results in increased activity of PPARA protein] which results in decreased expression of GLYCTK mRNA (PMID 19710929)
- [pirinixic acid binds to and results in increased activity of PPARA protein] which results in decreased expression of GNB1 mRNA (PMID 19710929)
- [pirinixic acid binds to and results in increased activity of PPARA protein] which results in increased expression of GOLPH3L mRNA (PMID 19710929)
- [pirinixic acid binds to and results in increased activity of PPARA protein] which results in increased expression of GPHN mRNA (PMID 19710929)
- [pirinixic acid binds to and results in increased activity of PPARA protein] which results in decreased expression of GPN3 mRNA (PMID 19710929)
- [pirinixic acid binds to and results in increased activity of PPARA protein] which results in increased expression of GPR18 mRNA (PMID 19710929)
- [pirinixic acid binds to and results in increased activity of PPARA protein] which results in decreased expression of GPR63 mRNA (PMID 19710929)
- [pirinixic acid binds to and results in increased activity of PPARA protein] which results in decreased expression of GPRASP2 mRNA (PMID 19710929)
- [pirinixic acid binds to and results in increased activity of PPARA protein] which results in decreased expression of GPRC5A mRNA (PMID 19710929)
- [pirinixic acid binds to and results in increased activity of PPARA protein] which results in decreased expression of GPRC5C mRNA (PMID 19710929)
- [pirinixic acid binds to and results in increased activity of PPARA protein] which results in decreased expression of GPT mRNA (PMID 19710929)
- [pirinixic acid binds to and results in increased activity of PPARA protein] which results in increased expression of GPT2 mRNA (PMID 19710929)
- [pirinixic acid binds to and results in increased activity of PPARA protein] which results in increased expression of GPX2 mRNA (PMID 19710929)
- [pirinixic acid binds to and results in increased activity of PPARA protein] which results in decreased expression of GPX7 mRNA (PMID 19710929)
- [pirinixic acid binds to and results in increased activity of PPARA protein] which results in increased expression of GRHL1 mRNA (PMID 19710929)
- [pirinixic acid binds to and results in increased activity of PPARA protein] which results in decreased expression of GRIA3 mRNA (PMID 19710929)
- [pirinixic acid binds to and results in increased activity of PPARA protein] which results in increased expression of GRIP1 mRNA (PMID 19710929)
- [pirinixic acid binds to and results in increased activity of PPARA protein] which results in decreased expression of GRK5 mRNA (PMID 19710929)
- [pirinixic acid binds to and results in increased activity of PPARA protein] which results in increased expression of GRPEL1 mRNA (PMID 19710929)
